CysL regulon
Anoxybacillus flavithermus WK1, RegPrecise 3

Biological process: Sulfite reduction
Effector: Sulfate; Sulfite; Thiosulfate
Regulator family: LysR
Regulator locus tag: Aflv_1598
Regulog: CysL - Bacillales
Regulator type: Transcription factor
Regulation mode: repressor (activator)
Size: 4 genes in 3 operons
Method: comparative genomics reconstruction; positions are relative to the first gene's start codon

Regulated operons:
- cysJ-cysI. Sites: ATAAAAAAAATAAAT at -118 (score 4.5); ATTTATTTTACTAAT at -87 (score 4.9). Genes: cysJ (Aflv_1597): Sulfite reductase [NADPH] flavoprotein alpha-component (EC 1.8.1.2); cysI (Aflv_1596): Sulfite reductase [NADPH] hemoprotein beta-component (EC 1.8.1.2).
- yjjA. Site: ATCAATAATGCTAAT at -171 (score 4.1). Genes: yjjA (Aflv_1473): Uroporphyrinogen-III synthase (EC 4.2.1.75).
- cysL. Sites: ATTAGTAAAATAAAT at -61 (score 4.9); ATTTATTTTTTTTAT at -30 (score 4.5). Genes: cysL (Aflv_1598): Transcriptional regulator for sulfite reductase, LysR family.
